MNXR154796: Metabolism (Formation/Degradation) of AspHisCys

Reaction: L-histidine (MNXM1107769) + L-aspartate (MNXM1364497) + L-cysteine (MNXM738068) = Aspartyl-Histidyl-Cysteine (MNXM744651) + 2 H2O (WATER)
Mass and charge balanced.
Compounds:
- L-histidine (MNXM1107769; chebi:57595), C6H9N3O2, charge 0, SMILES [NH3+][C@@H](CC1=CNC=N1)C(=O)[O-]
- L-aspartate (MNXM1364497; chebi:29991), C4H6NO4, charge -1, SMILES [NH3+][C@@H](CC(=O)[O-])C(=O)[O-]
- L-cysteine (MNXM738068; chebi:35235), C3H7NO2S, charge 0, SMILES [NH3+][C@@H](CS)C(=O)[O-]
- Aspartyl-Histidyl-Cysteine (MNXM744651; biggM:asphiscys), C13H18N5O6S, charge -1, SMILES N[C@H](CC(=O)[O-])C(=O)N[C@@H](CC1=CNC=N1)C(=O)N[C@H](CS)C(=O)O
- H2O (WATER; mnx:WATER), H2O, charge 0, SMILES [H]O[H]

The same reaction in each source database:
- BiGG ASPHISCYSr (Metabolism (Formation/Degradation) of AspHisCys): L-Aspartate + L-Cysteine + L-Histidine = 2 H2O H2O + Aspartyl-Histidyl-Cysteine
- VMH ASPHISCYSr: 2 Water + Aspartyl-Histidyl-Cysteine => L-aspartate + L-cysteine + L-histidine
